Reaction: H2O + Dynorphin A (1-13) <-> L-Lysine + Tyr-Gly-Gly-Phe-Leu-Arg-Arg-Ile-Arg-Pro-Lys-Leu (SABIO-RK)
MetaNetX Reaction: MNXR131940

Homo sapiens: angiotensin-converting enzyme 2 (EC 3.4.17.23).
  Dynorphin A (1-13) + H2O => Tyr-Gly-Gly-Phe-Leu-Arg-Arg-Ile-Arg-Pro-Lys-Leu + L-Lysine; rate law Michaelis-Menten; recombinant; pH 6.5, 22 °C; concentration(unknown compound) 2.5e-11 to 7e-10 M, kcat/Km(Dynorphin A (1-13)) 2.9e+06 M^-1 s^-1, concentration(Dynorphin A (1-13)) 8e-07 to 0.002 M, Km(Dynorphin A (1-13)) 5.5e-06 ± 8e-07 M, kcat 16 ± 0.5 s^-1
Also curated for: Homo sapiens EC 3.4.17.23 angiotensin-converting enzyme 2 (PMID 11815627).